Source: MetaCyc pathway diagram

Processes:
1. NADH + H+ + O2 + 1,2,4-trichlorobenzene => NAD+ + (1R,2S)-3,4,6-trichlorocyclohexa-3,5-diene-1,2-diol
   catalysed by: chlorobenzene dioxygenase (chlorobenzene dioxygenase terminal oxidase large subunit, chlorobenzene dioxygenase terminal oxidass ferredoxin subunit, chlorobenzene dioxygenase terminal oxidase ferredoxin reductase subunit, chlorobenzene dioxygenase terminal oxidase small subunit); chlorobenzene dioxygenase (chlorobenzene dioxygenase, NADH-ferredoxin reductase component, chlorobenzene dioxygenase, terminal oxygenase component, large subunit, chlorobenzene dioxygenase, ferredoxin component, chlorobenzene dioxygenase, terminal oxygenase component, small subunit)
2. NAD+ + (1R,2S)-3,4,6-trichlorocyclohexa-3,5-diene-1,2-diol => 3,4,6-trichlorocatechol + 2 H+ + NADH
   catalysed by: TcbB; TecB

Pathway name: 1,2,4-trichlorobenzene degradation

Identifier: PWY-6091
